Swainston2016 - Reconstruction of human metabolic network (Recon 2.2) (BioModels MODEL1603150001): Reactions with no subsystem (part 3 of 7)
Organism: Homo sapiens
849 reactions and 174 genes.

reaction | equation | compartment | EC | gene rule | PMID
GLC3MEACPitr | glucuronide-conjugate of 3-methoxy-acetaminophen [cytoplasm] ⇌ glucuronide-conjugate of 3-methoxy-acetaminophen [endoplasmic reticulum] | several | - | - | 25345908
NDERSVhc: demethylation of rosuvastatin in hepatocytes | 2 S-adenosyl-L-homocysteine + H+ + NADPH(4-) + dioxygen + rosuvastatin → 2 S-adenosyl-L-methionine + hydrogen peroxide + NADP(3-) + N-desmethyl-rosuvastatin | endoplasmic reticulum | 1.14.13.- | CYP2C19 or CYP2C9 | 11256847, 14693307, 22108655, 25345908
NDERSVitr | N-desmethyl-rosuvastatin [cytoplasm] ⇌ N-desmethyl-rosuvastatin [endoplasmic reticulum] | several | - | - | 25345908
CRVSM31itr | cerivastatin-M31 [cytoplasm] ⇌ cerivastatin-M31 [endoplasmic reticulum] | several | - | - | 25345908
CRVSM22itr | cerivastatin-M22 [endoplasmic reticulum] ⇌ cerivastatin-M22 [cytoplasm] | several | - | - | 25345908
CRVSM1SPhc: de-lactonization of cerivastatin-M22 to cerivastatin-M1 in hepatocytes | S-adenosyl-L-homocysteine + cerivastatin-M22 + H2O + H+ → S-adenosyl-L-methionine + cerivastatin-M1 | cytoplasm | - | - | 11950779, 15801541, 25345908, 9172950
r0800: Virtual reaction/potential definition | 2 H2O + 7 S-adenosyl-L-methionine → 7 H+ + 7 S-adenosyl-L-homocysteine + CO2 + 6 Activated methyl group | cytoplasm | - | - | 12810727, 6884990
AM1A4NCShc: demethylation of AM1A to AM1A4N in hepatocytes | S-adenosyl-L-homocysteine + AM1A (cyclosporine) + H+ → AM1A4N (cyclosporine) + S-adenosyl-L-methionine | cytoplasm | - | - | 10503812, 25345908, 2568911, 8361996
AM1A4NCSteb: efflux of AM1A4N-cyclosporine into bile | AM1A4N (cyclosporine) [cytoplasm] + ATP(4-) [cytoplasm] + H2O [cytoplasm] → ADP(3-) [cytoplasm] + AM1A4N (cyclosporine) [extracellular space] + H+ [cytoplasm] + phosphate [cytoplasm] | several | - | - | 9626758, 1788988, 25345908, 3276417, 8361996, 8595701
3MEACMPhc: formation of 3-methoxy-acetaminophen in hepatocytes | 3-hydroxy-acetaminophen + S-adenosyl-L-methionine → 3-methoxy-acetaminophen + S-adenosyl-L-homocysteine + H+ | cytoplasm | - | - | 12418493, 25345908, 3936286, 6705983
S3MEACMPhc: sulphation of 3-methoxy-acetaminophen in hepatocytes | 3-methoxy-acetaminophen + S-adenosyl-L-homocysteine + 3'-phosphonato-5'-adenylyl sulfate(4-) → S-adenosyl-L-methionine + adenosine 3',5'-bismonophosphate(4-) + sulphate-conjugate-3-methoxy-acetaminophen | cytoplasm | - | - | 1026559, 11215692, 25345908
PROFVShc: thioesterase/ hydrolase for release of des-isoproylpropionic-acid-fluvastatin in hepatocytes | 2 S-adenosyl-L-methionine + H2O + des-isoproylpropionic-acid-fluvastatin-CoA → 2 S-adenosyl-L-homocysteine + coenzyme A(4-) + 2 H+ + des-isoproylpropionic-acid-fluvastatin | cytoplasm | - | - | 25345908, 8104114, 9804052
AM1C4N9CShc: demethylation of AM1c9 to AM1c4N9 in hepatocytes (alternative mechanism) | S-adenosyl-L-homocysteine + AM1c9 (cyclosporine) + H+ → AM1c4N9 (cyclosporine) + S-adenosyl-L-methionine | cytoplasm | - | - | 25345908, 8361996, 8595701
AM1C4N9CSteb: efflux of AM1c4N9-cyclosporine into bile | AM1c4N9 (cyclosporine) [cytoplasm] + ATP(4-) [cytoplasm] + H2O [cytoplasm] → ADP(3-) [cytoplasm] + AM1c4N9 (cyclosporine) [extracellular space] + H+ [cytoplasm] + phosphate [cytoplasm] | several | - | - | 9626758, 1788988, 25345908, 3276417, 8361996, 8595701
AM4N9CShc: demethylation of AM9 to AM4N9 in hepatocytes | S-adenosyl-L-homocysteine + AM9 (cyclosporine) + H+ → AM4N9 (cyclosporine) + S-adenosyl-L-methionine | cytoplasm | - | - | 10503812, 25345908, 2568911, 8361996
AM4N9CStev: efflux of AM4N9-cyclosporine into hepatic vein | AM4N9 (cyclosporine) [cytoplasm] ⇌ AM4N9 (cyclosporine) [extracellular space] | several | - | - | 9626758, 1788988, 25345908, 3276417, 8361996, 8595701
AM4NC9CSteb: efflux of AM4N9-cyclosporine into bile | AM4N9 (cyclosporine) [cytoplasm] + ATP(4-) [cytoplasm] + H2O [cytoplasm] → ADP(3-) [cytoplasm] + AM4N9 (cyclosporine) [extracellular space] + H+ [cytoplasm] + phosphate [cytoplasm] | several | - | - | 9626758, 1788988, 25345908, 3276417, 8361996, 8595701
AM4N9CSitr | AM4N9 (cyclosporine) [endoplasmic reticulum] ⇌ AM4N9 (cyclosporine) [cytoplasm] | several | - | - | 25345908
AM4NCShr: demethylation of cyclosporine to AM4N in hepatocytes | S-adenosyl-L-homocysteine + cyclosporine + H+ → AM4N (cyclosporine) + S-adenosyl-L-methionine | cytoplasm | - | - | 10503812, 25345908, 2568911, 8361996
AM4NCSteb: efflux of AM4N-cyclosporine into bile | AM4N (cyclosporine) [cytoplasm] + ATP(4-) [cytoplasm] + H2O [cytoplasm] → ADP(3-) [cytoplasm] + AM4N (cyclosporine) [extracellular space] + H+ [cytoplasm] + phosphate [cytoplasm] | several | - | - | 9626758, 1788988, 25345908, 3276417, 8361996, 8595701
AM4NCStep: efflux of AM4N (cyclosporine) into portal blood | AM4N (cyclosporine) [cytoplasm] ⇌ AM4N (cyclosporine) [extracellular space] | several | - | - | 1389941, 25345908, 8361996, 8595701, 8849485
AM4NCSitr | AM4N (cyclosporine) [cytoplasm] ⇌ AM4N (cyclosporine) [endoplasmic reticulum] | several | - | - | 25345908
AM4N9CShr: oxidation of AM4N to AM4N9 in hepatocytes | AM4N (cyclosporine) + H+ + NADPH(4-) + dioxygen → AM4N9 (cyclosporine) + H2O + NADP(3-) | endoplasmic reticulum | - | - | 10503812, 25345908, 2568911, 8361996
DELACCRVSM23hc: de-lactonization of cerivastatin-M31 to cerivastatin-M23 in hepatocytes | S-adenosyl-L-homocysteine + cerivastatin-M31 + H2O + H+ → S-adenosyl-L-methionine + cerivastatin-M23 | cytoplasm | - | - | 11950779, 15801541, 25345908, 9172950
CRVSM23teb: efflux of cerivastatin-M23 into bile | ATP(4-) [cytoplasm] + cerivastatin-M23 [cytoplasm] + H2O [cytoplasm] → ADP(3-) [cytoplasm] + cerivastatin-M23 [extracellular space] + H+ [cytoplasm] + phosphate [cytoplasm] | several | - | ABCG2 | 25345908
CRVSM23tev: exit of cerivastatin-M23 into hepatic vein | cerivastatin-M23 [cytoplasm] ⇌ cerivastatin-M23 [extracellular space] | several | - | - | 10976657, 25345908
PROFVStev: exit of des-isoproylpropionic-acid-fluvastatin into hepatic vein | des-isoproylpropionic-acid-fluvastatin [cytoplasm] ⇌ des-isoproylpropionic-acid-fluvastatin [extracellular space] | several | - | - | 11368292, 25345908, 8104114
r1332: Virtual reaction/potential definition | 3'-phosphonato-5'-adenylyl sulfate(4-) ⇌ adenosine 3',5'-bismonophosphate(4-) + activated-sulphur | cytoplasm | - | - | 17466261
PAPitr | adenosine 3',5'-bismonophosphate(4-) [endoplasmic reticulum] ⇌ adenosine 3',5'-bismonophosphate(4-) [cytoplasm] | several | - | - | 25345908
S3MEACMPtev: efflux of sulphate-conjugate-3-methoxy-acetaminophen into hepatic vein | ATP(4-) [cytoplasm] + H2O [cytoplasm] + sulphate-conjugate-3-methoxy-acetaminophen [cytoplasm] → ADP(3-) [cytoplasm] + H+ [cytoplasm] + phosphate [cytoplasm] + sulphate-conjugate-3-methoxy-acetaminophen [extracellular space] | several | - | - | 1026559, 11215692, 25345908
3MEACMPitr | 3-methoxy-acetaminophen [cytoplasm] ⇌ 3-methoxy-acetaminophen [endoplasmic reticulum] | several | - | - | 25345908
CRVS1tev: exit of cerivastatin-M1 into hepatic vein | cerivastatin-M1 [cytoplasm] ⇌ cerivastatin-M1 [extracellular space] | several | - | - | 10976657, 25345908
CRVSM1teb: efflux of cerivastatin-M1 into bile | ATP(4-) [cytoplasm] + cerivastatin-M1 [cytoplasm] + H2O [cytoplasm] → ADP(3-) [cytoplasm] + cerivastatin-M1 [extracellular space] + H+ [cytoplasm] + phosphate [cytoplasm] | several | - | ABCG2 | 25345908
CRVS1M24hc: hydroxylation of cerivastatin-M1 to M24 in hepatocytes | cerivastatin-M1 + H+ + NADPH(4-) + dioxygen → cerivastatin-M24 + H2O + NADP(3-) | endoplasmic reticulum | 1.14.13.-, 1.14.14.1 | CYP2C8 or CYP3A4 | 10976657, 11129127, 12433802, 20739906, 25345908, 9172950, 9804052
CVM1GLUChc: glucuronidation of cerivastatin-M1 | cerivastatin-M1 + UDP-alpha-D-glucuronate(3-) → cerivastatin-M1-glucuronide + H+ + UDP(3-) | endoplasmic reticulum | 2.4.1.17 | UGT1A1 or UGT1A3 | 11950779, 15801541, 25345908, 9172950
CRVSM1hr: beta-glucuronidase of cerivastatin-M1-glucuronide to M1 form | cerivastatin-M1-glucuronide + H2O → cerivastatin-M1 + D-glucuronate | endoplasmic reticulum | 3.2.1.31 | GUSB | 11950779, 15801541, 25345908, 9172950
CRVSM23hc: hydroxylation of cerivastatin to M23 in hepatocytes | cerivastatin + H+ + NADPH(4-) + dioxygen → cerivastatin-M23 + H2O + NADP(3-) | endoplasmic reticulum | 1.14.14.1 | CYP2C8 | 10976657, 11129127, 12433802, 20739906, 25345908, 9172950, 9804052
CVM23GLUChc: glucuronidation of cerivastatin-M23 | cerivastatin-M23 + UDP-alpha-D-glucuronate(3-) → cerivastatin-M23-glucuronide + H+ + UDP(3-) | endoplasmic reticulum | 2.4.1.17 | UGT1A1 or UGT1A3 | 11950779, 15801541, 25345908, 9172950
CRVSM23hr: beta-glucuronidase of cerivastatin-M23-glucuronide to M23 form | cerivastatin-M23-glucuronide + H2O → cerivastatin-M23 + D-glucuronate | endoplasmic reticulum | 3.2.1.31 | GUSB | 11950779, 15801541, 25345908, 9172950
FVStu: uptake of fluvastatin by enterocytes | fluvastatin [extracellular space] + hydrogencarbonate [cytoplasm] ⇌ fluvastatin [cytoplasm] + hydrogencarbonate [extracellular space] | several | - | SLCO2B1 | 25345908
FVSteb: efflux of fluvastatin into bile for excretion into faeces | ATP(4-) [cytoplasm] + fluvastatin [cytoplasm] + H2O [cytoplasm] → ADP(3-) [cytoplasm] + fluvastatin [extracellular space] + H+ [cytoplasm] + phosphate [cytoplasm] | several | - | - | 16046661, 16026004, 11368292, 25345908
FVStep: efflux of fluvastatin from enterocytes into portal blood | fluvastatin [cytoplasm] ⇌ fluvastatin [extracellular space] | several | - | - | 11368292, 25345908
THRFVShc: threo isomer formation of fluvastatin | fluvastatin → threo-isomer of fluvastain | cytoplasm | - | - | 25345908, 8104114
THRFVStev: exit of threo-isomer of fluvastain into hepatic vein for excretion in urine | threo-isomer of fluvastain [cytoplasm] ⇌ threo-isomer of fluvastain [extracellular space] | several | - | - | 11368292, 25345908, 8104114
FVSitx | fluvastatin [cytoplasm] ⇌ fluvastatin [peroxisome] | several | - | - | 25345908
FVSitr | fluvastatin [cytoplasm] ⇌ fluvastatin [endoplasmic reticulum] | several | - | - | 25345908
5OHFVShc: oxidation of fluvastatin to 5-hydroxy-fluvastatin in hepatocytes | fluvastatin + H+ + NADPH(4-) + dioxygen → 5-hydroxy-fluvastatin + H2O + NADP(3-) | endoplasmic reticulum | 1.14.13.-, 1.14.14.1 | CYP2C8 or CYP2C9 or CYP2D6 or CYP3A4 | 10064574, 11368292, 25345908, 8104114, 9804052
5OHFVSGLUhc: glucuronidation of 5-hydroxy-fluvastatin | 5-hydroxy-fluvastatin + UDP-alpha-D-glucuronate(3-) → 5-hydroxy-fluvastatin-glucuronide + H+ + UDP(3-) | endoplasmic reticulum | - | - | 25345908, 8104114
5OHFVSGLUitr | 5-hydroxy-fluvastatin-glucuronide [cytoplasm] ⇌ 5-hydroxy-fluvastatin-glucuronide [endoplasmic reticulum] | several | - | - | 25345908
6OHFVSGLUhc: glucuronidation of 6-hydroxy-fluvastatin | 5-hydroxy-fluvastatin + UDP-alpha-D-glucuronate(3-) → 6-hydroxy-fluvastatin-glucuronide + H+ + UDP(3-) | endoplasmic reticulum | - | - | 25345908, 8104114
6OHFVSGLUitr | 6-hydroxy-fluvastatin-glucuronide [cytoplasm] ⇌ 6-hydroxy-fluvastatin-glucuronide [endoplasmic reticulum] | several | - | - | 25345908
5OHFVSitr | 5-hydroxy-fluvastatin [endoplasmic reticulum] ⇌ 5-hydroxy-fluvastatin [cytoplasm] | several | - | - | 25345908
5OHFVSteb: efflux of 5-hydroxy-fluvastatin into bile for excretion into faeces | 5-hydroxy-fluvastatin [cytoplasm] + ATP(4-) [cytoplasm] + H2O [cytoplasm] → 5-hydroxy-fluvastatin [extracellular space] + ADP(3-) [cytoplasm] + H+ [cytoplasm] + phosphate [cytoplasm] | several | - | - | 11368292, 16026004, 16046661, 25345908
6OHFVShc: oxidation of fluvastatin to 6-hydroxy-fluvastatin in hepatocytes | fluvastatin + H+ + NADPH(4-) + dioxygen → 6-hydroxy-fluvastatin + H2O + NADP(3-) | endoplasmic reticulum | 1.14.13.- | CYP2C9 | 10064574, 11368292, 25345908, 8104114, 9804052
6OHFVSitr | 6-hydroxy-fluvastatin [cytoplasm] ⇌ 6-hydroxy-fluvastatin [endoplasmic reticulum] | several | - | - | 25345908
FVSGLUChc: glucuronidation of fluvastatin | fluvastatin + UDP-alpha-D-glucuronate(3-) → fluvstatin-glucuronide + H+ + UDP(3-) | endoplasmic reticulum | - | - | 11950779, 15801541, 25345908, 8104114
TLACFVShc: spontaneous conversion of glucuronide to trans-lactone-fluvastatin in hepatocytes | fluvstatin-glucuronide → D-glucuronate + trans-lactone-fluvastatin | endoplasmic reticulum | - | - | 11950779, 15801541, 25345908, 8104114
FVShc: hydrolysis of lactone to fluvastatin in hepatocytes | H2O + trans-lactone-fluvastatin → fluvastatin | endoplasmic reticulum | - | - | 11950779, 15801541, 25345908, 8104114
TLACFVSitr | trans-lactone-fluvastatin [endoplasmic reticulum] ⇌ trans-lactone-fluvastatin [cytoplasm] | several | - | - | 25345908
TLACFVStev: exit of trans-lactone-fluvastatin into hepatic vein for excretion in urine | trans-lactone-fluvastatin [cytoplasm] ⇌ trans-lactone-fluvastatin [extracellular space] | several | - | - | 11368292, 25345908, 8104114
PTVSTtu: uptake of pitavastatin by enterocytes | hydrogencarbonate [cytoplasm] + pitavastatin [extracellular space] ⇌ hydrogencarbonate [extracellular space] + pitavastatin [cytoplasm] | several | - | SLCO1A2 or SLCO2B1 | 25345908
PVSOATPtu: uptake of pravastatin by enterocytes | hydrogencarbonate [cytoplasm] + pravastatin [extracellular space] ⇌ hydrogencarbonate [extracellular space] + pravastatin [cytoplasm] | several | - | SLCO2B1 | 12724351, 25345908
RSVtu: uptake of rosuvastatin by enterocytes | hydrogencarbonate [cytoplasm] + rosuvastatin [extracellular space] ⇌ hydrogencarbonate [extracellular space] + rosuvastatin [cytoplasm] | several | - | SLCO1A2 or SLCO2B1 | 25345908
SMVthep: uptake of simvastatin by hepatocytes | hydrogencarbonate [cytoplasm] + simvastatin lactone form [extracellular space] ⇌ hydrogencarbonate [extracellular space] + simvastatin lactone form [cytoplasm] | several | - | SLCO1B1 | 9334206, 21436344, 19785645, 21245207, 21942630, 25345908
SMVtu: efflux of simvastatin by P-gp from the enterocytes into lumen | ATP(4-) [cytoplasm] + H2O [cytoplasm] + simvastatin lactone form [cytoplasm] → ADP(3-) [cytoplasm] + H+ [cytoplasm] + phosphate [cytoplasm] + simvastatin lactone form [extracellular space] | several | 3.6.3.44 | ABCB1 | 15616150, 25345908
SMVtv: uptake of simvastatin by enterocytes | simvastatin lactone form [extracellular space] ⇌ simvastatin lactone form [cytoplasm] | several | - | - | 16714062, 25345908
SMVHYDROhep: conversion of simvastatin pro-drug to active form | H2O + simvastatin lactone form → H+ + simvastatin dihydroxy acid form | cytoplasm | 3.1.1.2 | PON3 | 11950779, 1971563, 1976071, 25345908, 9321523
SMVACIDATPteb: efflux of simvastatin dihydroxy acid form into bile | ATP(4-) [cytoplasm] + H2O [cytoplasm] + simvastatin dihydroxy acid form [cytoplasm] → ADP(3-) [cytoplasm] + H+ [cytoplasm] + phosphate [cytoplasm] + simvastatin dihydroxy acid form [extracellular space] | several | - | ABCB1 | 15497697, 16321621, 19482594, 25345908
SMVACIDtev: efflux of simvastatin dihydroxy acid form into hepatic vein | simvastatin dihydroxy acid form [cytoplasm] ⇌ simvastatin dihydroxy acid form [extracellular space] | several | - | - | 1971563, 25345908
SMVLAChep: conversion of open acid form to lactone form of simvastatin | ATP(4-) + simvastatin dihydroxy acid form → AMP(2-) + diphosphate(3-) + simvastatin lactone form | cytoplasm | - | - | 11950779, 25345908
SMVitr | simvastatin lactone form [cytoplasm] ⇌ simvastatin lactone form [endoplasmic reticulum] | several | - | - | 25345908
35DSMVhep: formation of 3'',5''-dihydrodoil simvastatin | H+ + NADPH(4-) + dioxygen + simvastatin lactone form → 3',5'-dihydrodiol-simvastatin-lactone form + NADP(3-) | endoplasmic reticulum | 1.14.13.-, 1.14.14.1 | CYP2C8 or CYP2D6 or CYP3A4 or CYP3A5 | 25345908, 9321523
35DSMVitr | 3',5'-dihydrodiol-simvastatin-lactone form [endoplasmic reticulum] ⇌ 3',5'-dihydrodiol-simvastatin-lactone form [cytoplasm] | several | - | - | 25345908
35DSMVteb: efflux of 3'',5''-dihydrodiol-simvastatin-lactone form into bile | 3',5'-dihydrodiol-simvastatin-lactone form [cytoplasm] + ATP(4-) [cytoplasm] + H2O [cytoplasm] → 3',5'-dihydrodiol-simvastatin-lactone form [extracellular space] + ADP(3-) [cytoplasm] + H+ [cytoplasm] + phosphate [cytoplasm] | several | - | - | 15497697, 16321621, 19482594, 25345908
6HSMVhep: oxidation of simvastatin to 6''-beta-hydroxy simvastatin | H+ + NADPH(4-) + dioxygen + simvastatin lactone form → 6'-beta-hydroxy simvastatin lactone + H2O + NADP(3-) | endoplasmic reticulum | 1.14.13.-, 1.14.14.1 | CYP2C8 or CYP2D6 or CYP3A4 or CYP3A5 | 9321523, 15998357, 9217719, 20962060, 16388406, 1971563, 1976071, 25345908, 9804052
3HSMVhep: acid catalyzed rearrangement of 6''-beta-hydroxy-simvastatin to 3''-hydroxy simvastatin | 6'-beta-hydroxy simvastatin lactone → 3'-hydroxy-simvastatin-lactone form | endoplasmic reticulum | 1.14.13.-, 1.14.14.1 | CYP2C8 or CYP2D6 or CYP3A4 or CYP3A5 | 9321523, 15998357, 9217719, 20962060, 16388406, 1971563, 1976071, 25345908, 9804052
3HSMVitr | 3'-hydroxy-simvastatin-lactone form [endoplasmic reticulum] ⇌ 3'-hydroxy-simvastatin-lactone form [cytoplasm] | several | - | - | 25345908
3HSMVACIDhep: conversion of 3''-hydroxy simvastatin lactone to acid form | 3'-hydroxy-simvastatin-lactone form + H2O → 3'-hydroxy-simvastatin-acid form + H+ | cytoplasm | 3.1.1.2 | PON3 | 1976071, 25345908, 9321523
3HSMVACIDteb: efflux of 3''-hydroxy-simvastatin-acid form into bile | 3'-hydroxy-simvastatin-acid form [cytoplasm] + ATP(4-) [cytoplasm] + H2O [cytoplasm] → 3'-hydroxy-simvastatin-acid form [extracellular space] + ADP(3-) [cytoplasm] + H+ [cytoplasm] + phosphate [cytoplasm] | several | - | - | 15497697, 16321621, 19482594, 25345908
6HSMVitr | 6'-beta-hydroxy simvastatin lactone [endoplasmic reticulum] ⇌ 6'-beta-hydroxy simvastatin lactone [cytoplasm] | several | - | - | 25345908
6HSMVACIDhep: conversion of 6''-beta-hydroxy simvastatin lactone to acid form | 6'-beta-hydroxy simvastatin lactone + H2O → 6'-beta-hydroxy simvastatin acid + H+ | cytoplasm | 3.1.1.2 | PON3 | 1976071, 25345908, 9321523
6HSMVACIDteb: efflux of 6''-beta-hydroxy simvastatin acid into bile | 6'-beta-hydroxy simvastatin acid [cytoplasm] + ATP(4-) [cytoplasm] + H2O [cytoplasm] → 6'-beta-hydroxy simvastatin acid [extracellular space] + ADP(3-) [cytoplasm] + H+ [cytoplasm] + phosphate [cytoplasm] | several | - | - | 15497697, 16321621, 19482594, 25345908
6MSMVhep: oxidation of simvastatin to 6''-exomethylene lactone form | H+ + NADPH(4-) + dioxygen + simvastatin lactone form → 6'-exomethylene-simvastatin-lactone form + 2 H2O + NADP(3-) | endoplasmic reticulum | 1.14.13.-, 1.14.14.1 | CYP2C8 or CYP2D6 or CYP3A4 or CYP3A5 | 9321523, 15998357, 9217719, 20962060, 16388406, 1971563, 1976071, 25345908, 9804052
6CSMVhep: oxidation of 6''-exomethylene simvastatin to 6''-beta-hydroxy carboxy simvastatin lactone form | 6'-exomethylene-simvastatin-lactone form + NADPH(4-) + 2 dioxygen → 6'-beta-carboxy-simvastatin-lactone form + hydrogen peroxide + NADP(3-) | endoplasmic reticulum | 1.14.13.-, 1.14.14.1 | CYP2C8 or CYP2D6 or CYP3A4 or CYP3A5 | 15998357, 16388406, 1971563, 1976071, 25345908, 9217719, 9321523, 9804052
6CSMVitr | 6'-beta-carboxy-simvastatin-lactone form [cytoplasm] ⇌ 6'-beta-carboxy-simvastatin-lactone form [endoplasmic reticulum] | several | - | - | 25345908
6HMSMVhep: oxidation of 6''-exomethylene simvastatin to 6''-beta-hydroxy methyl simvastatin | 6'-exomethylene-simvastatin-lactone form + H2O + H+ + NADPH(4-) + dioxygen → 6'-beta-hydroxy-methyl-simvastatin-lactone form + hydrogen peroxide + NADP(3-) | endoplasmic reticulum | 1.14.13.-, 1.14.14.1 | CYP2C8 or CYP2D6 or CYP3A4 or CYP3A5 | 15998357, 16388406, 1971563, 1976071, 25345908, 9217719, 9321523, 9804052
6HMSMVitr | 6'-beta-hydroxy-methyl-simvastatin-lactone form [cytoplasm] ⇌ 6'-beta-hydroxy-methyl-simvastatin-lactone form [endoplasmic reticulum] | several | - | - | 25345908
SMVACIDitr | simvastatin dihydroxy acid form [cytoplasm] ⇌ simvastatin dihydroxy acid form [endoplasmic reticulum] | several | - | - | 25345908
SMVGLUChep: glucuronidation of the open acid form of simvastatin | simvastatin dihydroxy acid form + UDP-alpha-D-glucuronate(3-) → simvastatin-acyl-glucuronide + UDP(3-) | endoplasmic reticulum | 2.4.1.17 | UGT1A1 or UGT1A3 | 11950779, 25345908
SMVACIDhep: beta-glucuronidation of simvastatin-acyl-glucuronide to simvastatin dihydroxy acid form | H2O + simvastatin-acyl-glucuronide → D-glucuronate + H+ + simvastatin dihydroxy acid form | endoplasmic reticulum | 3.2.1.31 | GUSB | 11950779, 25345908
SMVGLUCLAChep: spontaneous conversion of glucuronide to lactone form of simvastatin | simvastatin-acyl-glucuronide → D-glucuronate + simvastatin lactone form | endoplasmic reticulum | - | - | 11950779, 25345908
RSVATPtu: efflux of rosuvastatin by BCRP from the enterocytes into lumen | ATP(4-) [cytoplasm] + H2O [cytoplasm] + rosuvastatin [cytoplasm] → ADP(3-) [cytoplasm] + H+ [cytoplasm] + phosphate [cytoplasm] + rosuvastatin [extracellular space] | several | - | ABCG2 | 23140240, 25345908
RSVtev: exit of rosuvastatin into hepatic vein | rosuvastatin [cytoplasm] ⇌ rosuvastatin [extracellular space] | several | - | - | 11256847, 14693307, 25345908
RSVitr | rosuvastatin [cytoplasm] ⇌ rosuvastatin [endoplasmic reticulum] | several | - | - | 25345908
RSVGLUChc: glucuronidation of rosuvastatin in hepatocytes | rosuvastatin + 2 UDP-alpha-D-glucuronate(3-) → rosuvastatin-glucuronide + 2 UDP(3-) | endoplasmic reticulum | - | - | 11256847, 14693307, 22108655, 25345908
RSVLAChv: spontaneous conversion to rosuvastatin-5S-lactone in hepatocytes | rosuvastatin-glucuronide → 2 D-glucuronate + rosuvastatin-5S-lactone | endoplasmic reticulum | - | - | 11256847, 11950779, 14693307, 15801541, 22108655, 25345908
RSVLACitr | rosuvastatin-5S-lactone [cytoplasm] ⇌ rosuvastatin-5S-lactone [endoplasmic reticulum] | several | - | - | 25345908
RSVhc: beta-glucuronidase of rosuvastatin-glucuronide in hepatocytes | 2 H2O + rosuvastatin-glucuronide → 2 D-glucuronate + 2 H+ + rosuvastatin | endoplasmic reticulum | - | - | 11256847, 11950779, 14693307, 15801541, 22108655, 25345908
3ISPVShc: isomerization of pravastatin to 3''-alpha-iso-pravastatin in hepatocytes | pravastatin → 3-alpha-iso-pravastatin | cytoplasm | - | - | 11192473, 1680649, 25345908, 9804052, 9929499
6EPVShc: isomerization of pravastatin to 6''-epi-pravastatin in hepatocytes | pravastatin → 6-epipravastatin | cytoplasm | - | - | 11192473, 1680649, 25345908, 9804052, 9929499
PVSATPtu: pravastatin efflux into lumen for excretion into feces | ATP(4-) [cytoplasm] + H2O [cytoplasm] + pravastatin [cytoplasm] → ADP(3-) [cytoplasm] + H+ [cytoplasm] + phosphate [cytoplasm] + pravastatin [extracellular space] | several | - | ABCC2 or ABCG2 | 17177112, 25345908
PVSHtu: uptake of pravastatin by enterocytes via proton coupled mechanism | H+ [extracellular space] + pravastatin [extracellular space] ⇌ H+ [cytoplasm] + pravastatin [cytoplasm] | several | - | - | 11192473, 1680649, 25345908
PVStep: pravastatin exit into portal blood | pravastatin [cytoplasm] ⇌ pravastatin [extracellular space] | several | - | - | 11192473, 25345908
PVSitr | pravastatin [cytoplasm] ⇌ pravastatin [endoplasmic reticulum] | several | - | - | 25345908
35DHPVShc: conversion of pravastatin to 3''-alpha-5''-beta-dihydroxy pravastatin in entercoytes | 2 NADPH(4-) + 2 dioxygen + pravastatin + H+ → 3'-alpha,5'beta-dihydroxy-pravastatin / 3'-alpha5'beta6'beta-trihydroxy pravastatin + 2 H2O + 2 NADP(3-) | endoplasmic reticulum | 1.14.13.- | CYP3A4 | 11192473, 1680649, 25345908, 9804052, 9929499
3HPVShc: oxidation of pravastatin to 3''-hydroxy pravastatin in hepatocytes | H+ + NADPH(4-) + dioxygen + pravastatin → 3'-S-hydroxy-pravastatin + H2O + NADP(3-) | endoplasmic reticulum | 1.14.13.-, 1.14.13.30 | CYP3A4 or (CYP4F2 and CYP4F3) | 11192473, 1680649, 25345908, 9804052, 9929499
PVSGLUChc: glucuronidation of pravastatin in hepatocytes | pravastatin + UDP-alpha-D-glucuronate(3-) → H+ + pravastatin glucuronide + UDP(3-) | endoplasmic reticulum | - | - | 11950779, 1680649, 25345908
PVSGLUCitr | pravastatin glucuronide [endoplasmic reticulum] ⇌ pravastatin glucuronide [cytoplasm] | several | - | - | 25345908
PVSGLUCteb: efflux of pravastatin glucuronide into bile | ATP(4-) [cytoplasm] + H2O [cytoplasm] + pravastatin glucuronide [cytoplasm] → ADP(3-) [cytoplasm] + H+ [cytoplasm] + phosphate [cytoplasm] + pravastatin glucuronide [extracellular space] | several | - | ABCB11 or ABCC2 or ABCG2 | 16714062, 17177112, 25345908
PVSGLUCtev: exit of pravastatin glucuronide into hepatic vein | pravastatin glucuronide [cytoplasm] ⇌ pravastatin glucuronide [extracellular space] | several | - | - | 11192473, 16714062, 1680649, 18563955, 25345908, 9804052
TRIPVShc: formation of triol metabolite of pravastatin in hepatocytes | 2 H+ + 2 NADPH(4-) + 2 dioxygen + pravastatin → hydrogen peroxide + 2 NADP(3-) + triol metabolite of pravastatin | endoplasmic reticulum | 1.14.13.- | CYP3A4 | 11192474, 1680649, 25345908, 9804052, 9929499
56DHPVShc: oxidation of triol metabolite to 3-keto-5,6,-dihydroxy-pravastatin in hepatocytes | H+ + NADPH(4-) + dioxygen + triol metabolite of pravastatin → 3-keto-5,6,-dihydroxy-pravastatin + 2 H2O + NADP(3-) | endoplasmic reticulum | 1.14.13.- | CYP3A4 | 11192474, 1680649, 25345908, 9804052, 9929499
56DHPVSitr | 3-keto-5,6,-dihydroxy-pravastatin [endoplasmic reticulum] ⇌ 3-keto-5,6,-dihydroxy-pravastatin [cytoplasm] | several | - | - | 25345908
56DHPVSteb: efflux of 3-keto-5,6,-dihydroxy-pravastatin into bile | 3-keto-5,6,-dihydroxy-pravastatin [cytoplasm] + ATP(4-) [cytoplasm] + H2O [cytoplasm] → 3-keto-5,6,-dihydroxy-pravastatin [extracellular space] + ADP(3-) [cytoplasm] + H+ [cytoplasm] + phosphate [cytoplasm] | several | - | ABCB11 or ABCC2 or ABCG2 | 16714062, 17177112, 25345908
56DHPVStev: exit of 3-keto-5,6,-dihydroxy-pravastatin into hepatic vein | 3-keto-5,6,-dihydroxy-pravastatin [cytoplasm] ⇌ 3-keto-5,6,-dihydroxy-pravastatin [extracellular space] | several | - | - | 11192473, 16714062, 1680649, 18563955, 25345908, 9804052
TRIPVSitr | triol metabolite of pravastatin [endoplasmic reticulum] ⇌ triol metabolite of pravastatin [cytoplasm] | several | - | - | 25345908
TRIPVSteb: efflux of triol metabolite of pravastatin into bile | ATP(4-) [cytoplasm] + H2O [cytoplasm] + triol metabolite of pravastatin [cytoplasm] → ADP(3-) [cytoplasm] + H+ [cytoplasm] + phosphate [cytoplasm] + triol metabolite of pravastatin [extracellular space] | several | - | ABCB11 or ABCC2 or ABCG2 | 16714062, 17177112, 25345908
TRIPVStev: exit of triol metabolite of pravastatin into hepatic vein | triol metabolite of pravastatin [cytoplasm] ⇌ triol metabolite of pravastatin [extracellular space] | several | - | - | 11192473, 16714062, 1680649, 18563955, 25345908, 9804052
PTVSTATPtu: efflux of pitavastatin by BCRP from the enterocytes into lumen | ATP(4-) [cytoplasm] + H2O [cytoplasm] + pitavastatin [cytoplasm] → ADP(3-) [cytoplasm] + H+ [cytoplasm] + phosphate [cytoplasm] + pitavastatin [extracellular space] | several | - | ABCG2 | 23140240, 25345908
PTVSTtep: efflux of pitavastatin from enterocytes into portal blood | pitavastatin [cytoplasm] ⇌ pitavastatin [extracellular space] | several | - | - | 17086094, 17657716, 17721009, 25345908
PTVSTitr | pitavastatin [cytoplasm] ⇌ pitavastatin [endoplasmic reticulum] | several | - | - | 25345908
PTVSTGLUChc: glucuronidation of pitavastatin in hepatocytes | pitavastatin + 2 UDP-alpha-D-glucuronate(3-) → pitavastatin-glucuronide + 2 UDP(3-) | endoplasmic reticulum | 2.4.1.17 | UGT1A1 or UGT1A3 or UGT1A4 or UGT1A6 or UGT2B7 | 11950779, 12519692, 15801541, 25345908
PTVSTLAChc: spontaneous conversion of glucuronide to lactone form of pitavastatin in hepatocytes | pitavastatin-glucuronide → 2 D-glucuronate + pitavastatin-lactone | endoplasmic reticulum | - | - | 11950779, 12519692, 15801541, 25345908
PTVSThc: hydrolysis of latone to free acid form of pitavastatin in hepatocytes | 2 H2O + pitavastatin-lactone → 2 H+ + pitavastatin | endoplasmic reticulum | 3.1.1.2 | PON3 | 11950779, 12519692, 15801541, 25345908
PTVSTM13hr: oxidation of pitavastatin to pitavastatin-M13 in hepatocytes | H+ + NADPH(4-) + 2 dioxygen + pitavastatin → hydrogen peroxide + NADP(3-) + pitavastatin-M13 | endoplasmic reticulum | 1.14.13.-, 1.14.14.1 | CYP2C8 or CYP2C9 | 10077432, 12519692, 25345908
PTVSTM13itr | pitavastatin-M13 [endoplasmic reticulum] ⇌ pitavastatin-M13 [cytoplasm] | several | - | - | 25345908
PTVSTM13te | pitavastatin-M13 [cytoplasm] ⇌ pitavastatin-M13 [extracellular space] | several | - | - | 25345908
PTVSTM3hc: oxidation of pitavastatin to pitavastatin-M3 in hepatocytes | dioxygen + pitavastatin → 2 H2O + pitavastatin-M3 | endoplasmic reticulum | 1.14.13.- | CYP3A4 | 10077432, 12519692, 25345908
PTVSTM3itr | pitavastatin-M3 [cytoplasm] ⇌ pitavastatin-M3 [endoplasmic reticulum] | several | - | - | 25345908
PTVSTLACitr | pitavastatin-lactone [endoplasmic reticulum] ⇌ pitavastatin-lactone [cytoplasm] | several | - | - | 25345908
PTVSTLACtev: exit of pravastatin-lactone into hepatic vein | pitavastatin-lactone [cytoplasm] ⇌ pitavastatin-lactone [extracellular space] | several | - | - | 12519692, 22356292, 25345908